MNXR105459: Virtual reaction/potential definition

Reaction: FADH2 (MNXM1105762) = FAD (MNXM1364149) + FADH-redox-potential (MNXM167729)
Not balanced or not checked.
Compounds:
- FADH2 (MNXM1105762; chebi:58307), C27H33N9O15P2, charge -2, SMILES CC1=CC2=C(C=C1C)N(C[C@H](O)[C@H](O)[C@H](O)COP(=O)([O-])OP(=O)([O-])OC[C@H]1O[C@@H](N3C=NC4=C3N=CN=C4N)[C@H](O)[C@@H]1O)C1=C(N2)C(=O)NC(=O)N1
- FAD (MNXM1364149; chebi:57692), C27H33N9O15P2, charge 0, SMILES CC1=CC2=C(C=C1C)N(C[C@H](O)[C@H](O)[C@H](O)COP(=O)(O)OP(=O)(O)OC[C@H]1O[C@@H](N3C=NC4=C3N=CN=C4N)[C@H](O)[C@@H]1O)C1=NC(=O)NC(=O)C1=N2
- FADH-redox-potential (MNXM167729; biggM:HC02114)

The same reaction in each source database:
- BiGG r1329 (Virtual reaction/potential definition): Flavin adenine dinucleotide oxidized + FADH-redox-potential = Flavin adenine dinucleotide reduced
